Compound: Phenazine
KEGG compound C21476
Also called: Dibenzopyrazine; Acridizine

Properties:
  Formula: C12H8N2
  Exact mass: 180.0687
  Mol weight: 180.20

Reactions:
  5,10-Dihydrophenazine + Oxygen <=> Phenazine + Hydrogen peroxide (R11573)

Pathways:
  Phenazine biosynthesis (map00405)
  Biosynthesis of secondary metabolites (map01110)

Classification:
  Secondary metabolites in pathway maps [br08011.html] > Biosynthetic pathways and modules of secondary metabolites

Cross-references:
  CAS: 92-82-0
  PubChem: 329970428
